ModE regulon
Rhizobium etli CFN 42, RegPrecise 3

Biological process: Molybdenum homeostasis
Effector: Molybdate
Regulator family: ModE
Regulator locus tag: RHE_CH04074
Regulog: ModE - Rhizobiales
Regulator type: Transcription factor
Regulation mode: repressor (activator)
Size: 3 genes in 1 operons
Method: comparative genomics reconstruction; positions are relative to the first gene's start codon

Regulated operons:
- modA-modB-modC. Sites: GTTATATTTTCTTCGATACATC at -85 (score 5.4); GTTATATTCCTTGAAATATTTC at -42 (score 5.6). Genes: modA (RHE_CH04071): Molybdate ABC transporter, substrate-binding protein; modB (RHE_CH04072): Molybdate ABC transporter, permease protein; modC (RHE_CH04073): Molybdate ABC transporter, ATP-binding protein.
